MNXR155149: Transport (ATP-Dependent) into Extracellular Space

Reaction: 9,10-dihydroxy-(12Z)-octadecenoate (MNXM1371823) [side 1] + H(+) (MNXM1) [side 2] + ADP (MNXM40333) [side 2] + phosphate (MNXM9) [side 2] = 9,10-dihydroxy-(12Z)-octadecenoate (MNXM1371823) [side 2] + ATP (MNXM3) [side 2] + H2O (WATER) [side 2]
Mass and charge balanced. Transport between compartments.
Compounds:
- 9,10-dihydroxy-(12Z)-octadecenoate (MNXM1371823; chebi:84027), C18H33O4, charge -1, SMILES CCCCC/C=C\CC(O)C(O)CCCCCCCC(=O)[O-]
- H(+) (MNXM1; mnx:PROTON), H, charge 1, SMILES [H+]
- ADP (MNXM40333; chebi:456216), C10H12N5O10P2, charge -3, SMILES NC1=NC=NC2=C1N=CN2[C@@H]1O[C@H](COP(=O)([O-])OP(=O)([O-])[O-])[C@@H](O)[C@H]1O
- phosphate (MNXM9; chebi:43474), HO4P, charge -2, SMILES [H]OP(=O)([O-])[O-]
- ATP (MNXM3; chebi:30616), C10H12N5O13P3, charge -4, SMILES NC1=NC=NC2=C1N=CN2[C@@H]1O[C@H](COP(=O)([O-])OP(=O)([O-])OP(=O)([O-])[O-])[C@@H](O)[C@H]1O
- H2O (WATER; mnx:WATER), H2O, charge 0, SMILES [H]O[H]

The same reaction in each source database:
- BiGG CE2047te (Transport (ATP-Dependent) into Extracellular Space): ADP C10H12N5O10P2 [cytosol] + H+ [cytosol] + Phosphate [cytosol] + 9,10-hydroxyoctadec-12(Z)-enoate [extracellular] = ATP C10H12N5O13P3 [cytosol] + H2O H2O [cytosol] + 9,10-hydroxyoctadec-12(Z)-enoate [cytosol]
